Relations of Homo sapiens GAPDH in PathBank, through Pathway Commons
The pairs below are inferred automatically from reactions and complexes. Any citations are for those, not for the pair itself.

GAPDH catalyses a step that follows the step catalysed by ACACA; DERA [PMID 183598, 2793178, 3170585, 7144574, 10714828, 18910716 and 2 more]; GCLC; GCLM; HSD17B3; NADSYN1; NDUFS2; NDUFS3; NDUFS7; NOS3; NQO1; UGDH; XDH.
GAPDH catalyses a step that precedes the step catalysed by DERA; HSD17B3; MTHFR; NADK; NDUFS2; NDUFS3; NDUFS7; NOS3; NQO1; UGDH; XDH.